(3S,5R)-carbapenam (cpd25660) in ModelSEED biochemistry

formula C7H8NO3, charge -1, mass 155.0; SMILES O=C([O-])[C@@H]1CC[C@@H]2CC(=O)N21; InChIKey RJPDELAUUYAFTQ-UHNVWZDZSA-M

Synonyms: (3S,5R)-carbapenam-3-carboxylate; (3S,5R)-carbapenam-3-carboxylic acid

MetaCyc CPD-9376

Formed in:
- (3S,5S)-Carbapenam-3-carboxylate <=> (3S,5R)-carbapenam (rxn25261)
Consumed in:
- (3S,5R)-carbapenam => 2 H+ + 1-Carbapen-2-em-3-carboxylic acid (rxn25262)
- Acceptor + (3S,5R)-carbapenam <=> 1-Carbapen-2-em-3-carboxylic acid + Donor-H2 (rxn47354)